NME1: innate immunity interactions
Curated in InnateDB. Organism: Homo sapiens.

BMI1 interacts with NME1 (physical association). coimmunoprecipitation, epithelial cell, prostate gland, PMID 24457600; affinity chromatography technology, PMID 24457600
EGR1 interacts with NME1 (physical association; NME1 dna). chromatin immunoprecipitation assay, prostate cancer cell line, PMID 19032775
RORA interacts with NME1 (physical association). two hybrid, PMID 8858107